Pathway figure: The phosphatase calcineurin in the Beta-adrenergic signaling pathway via regulation of PDE4D degradation
Paper: Evolutionarily Conserved Role of Calcineurin in Phosphodegron-Dependent Degradation of Phosphodiesterase 4D . Hong Zhu, et al. Mol Cell Biol. 2010 Sep;30(18):4379-4390. PMC2937537, FIG. 9

Caption: Model of the phosphatase calcineurin in the β-adrenergic signaling pathway via regulation of PDE4D degradation. PDE4D encompasses a DSGSQVEED phosphodegron. Phosphorylation at the phosphodegron by the protein kinases GSK3β and CK1 promotes PDE4D degradation, which is mediated by the SCF E3 ubiquitin (Ub) ligase complex. Ubiquitinated PDE4D was degraded by the proteosome complex. Conversely, dephosphorylation mediated by the phosphatase calcineurin opposes PDE4D degradation. Thus, phosphorylation-dependent degradation controls the expression level of PDE4D, which in turn regulates the intracellular concentration of the second messenger cAMP upon activation of the β-adrenergic receptor signaling pathway—a key component of the control of diverse physiological responses. The calcineurin/ubiquitin/PDE4D signaling axis is also evolutionarily conserved in C. elegans, indicating its important role in critical cellular processes to regulate cAMP duration. We propose that potentiation of the Gs-coupled signaling pathway due to sustained elevation of cAMP, which is a consequence of reduced PDE4D expression in the absence of calcineurin function, accounts for the metabolic complications (e.g., hyperlipidemia and hemodynamic dysregulations) found in transplant patients treated with CsA. AC, adenylyl cyclase.
